EC 6.3.4.3: formate-tetrahydrofolate ligase (BRENDA) (part 3 of 4)
Reaction: ATP + formate + tetrahydrofolate = ADP + phosphate + 10-formyltetrahydrofolate

Expression:
- down-regulated (the expression of MTHFD1L is significantly affected by the mTORC1-4EBP1-eIF4E axis); Homo sapiens [Zhao 2021]
- up-regulated (MTHFD1L is transcriptionally activated by NRF2, a master regulator of redox homeostasis. MTHFD1L is a transcription target of nuclear factor (erythroid-derived 2)-like 2 (NRF2), a transcription factor that acts as the central regulator for redox homeostasis. NRF2 expression is tightly regulated by kelch-like ECH-associated protein 1 (KEAP1), a negative regulator that targets NRF2 for proteosomal degradation); Homo sapiens [Lee 2017]

Localisation:
- cytoplasm; Rattus norvegicus, Homo sapiens, Mus musculus [Howard 2003, Christensen 2008, Christensen 2013]
- cytosol; Pisum sativum, Leishmania major [Kirk 1994, Murta 2009]
- cytosol (ADE3); Saccharomyces cerevisiae [Christensen 2008]
- cytosol (trifunctional cytosolic isozyme); Mus musculus [Christensen 2005]
- mitochondrion; Homo sapiens, Saccharomyces cerevisiae [Prasannan 2003, Christensen 2008]
- mitochondrion (MTHFD1L enzyme is present in mitochondria from normal embryonic tissues and embryonic fibroblast cell lines, and embryonic mitochondria possess the ability to synthesize formate from glycine. Greater than 75% of 1-C units entering the cytoplasmic methyl cycle are mitochondrially derived); Mus musculus [Pike 2010]
- mitochondrion (MTHFD1L is a mitochondrial monofunctional enzyme with 10-CHO-THF synthase activity); Homo sapiens [Lee 2017, Zhao 2021]
- mitochondrion (mitochondrial C1-THF synthase behaves as a peripheral membrane protein, tightly associated with the matrix side of the mitochondrial inner membrane); Homo sapiens, Rattus norvegicus [Prasannan 2008]
- mitochondrion (mitochondrial isozyme); Homo sapiens [Walkup 2005]
- mitochondrion (mitochondrial isozyme, contains an N-terminal mitochondrial targeting sequence); Homo sapiens [Sugiura 2004]
- mitochondrion (mitochondrial monofunctional isozyme); Mus musculus [Christensen 2005]

Source tissue:
- MTHFD1L levels are higher in tumor tissue than in adjacent tissues, RNA analysis and immunohistochemic analysis, overview; Homo sapiens [Zhao 2021]
- MTHFD1L overexpression is present in solid cancers including esophageal cancer, stomach adenocarcinoma, bladder cancer, lung adenocarcinoma, breast cancer, colon adenocarcinoma, kidney renal cell carcinoma, and prostate adenocarcinoma; Homo sapiens [Lee 2017]
- isozyme expression analysis and growth rates of cell lines, overview; Mus musculus [Christensen 2005]
- the cytoplasmatic MTHFD1 is ubiquitously expressed in all mammalian cells; Homo sapiens [Christensen 2008]
- adenocarcinoma cell; Homo sapiens [Christensen 2008]
- blood; Homo sapiens [Parle-McDermott 2006]
- brain; Rattus norvegicus, Homo sapiens [Schegg 1984, Martinasevic 1999, Christensen 2008]
- brain (high transcript levels); Homo sapiens [Prasannan 2003]
- breast (higher expression level); Homo sapiens [Sugiura 2004]
- breast cancer cell (high expression level of MTHFD1L); Homo sapiens [Lee 2017]
- CCRF S-180 II cell; Mus musculus [Schegg 1984]
- colon; Homo sapiens [Sugiura 2004]
- colonic adenocarcinoma cell; Homo sapiens [Lee 2017]
- colonic adenocarcinoma cell (2fold increased expression of gene DKFZp586G1517 compared to normal colon tissue); Homo sapiens [Sugiura 2004]
- colorectal cell line (high expression level of MTHFD1L); Homo sapiens [Lee 2017]
- cotyledon; Pisum sativum [Cossins 1993, Kirk 1994]
- embryo; Mus musculus [Christensen 2005]
- embryo (the MTHFD1L transcript is detected at all stages of mouse embryogenesis examined. MTHFD1L is expressed ubiquitously throughout the embryo but with localized regions of higher expression. The spatial pattern of MTHFD1L expression is virtually indistinguishable from that of MTHFD2 and cytoplasmic C1-THF synthase MTHFD1 in embryonic day 9.5 mouse embryos); Mus musculus [Pike 2010]
- embryonic stem cell; Mus musculus [Christensen 2005]
- erythrocyte (low expression level); Homo sapiens [Sugiura 2004]
- esophageal cancer cell; Homo sapiens [Lee 2017]
- fibroblast; Mus musculus [Christensen 2005]
- fibroblast (SF6 cell, immortalized fibroblast with disrupted gene encoding the trifunctional cytosolic DCS); Mus musculus [Christensen 2005]
- fibroblast (embryonic fibroblast cell line); Mus musculus [Pike 2010]
- gastric cancer cell; Homo sapiens [Lee 2017]
- HEK-293 cell; Homo sapiens [Christensen 2008]
- HeLa cell; Homo sapiens [Schegg 1984]
- HEP-3B cell; Homo sapiens [Lee 2017]
- Hep-G2 cell; Homo sapiens [Lee 2017]
- hepatocyte; Homo sapiens [Lee 2017]
- hepatoma cell; Homo sapiens [Lee 2017]
- hindgut; Reticulitermes santonensis, Cryptotermes secundus, Zootermopsis nevadensis [Pester 2006]
- Huh-7 cell; Homo sapiens [Lee 2017]
- kidney; Cavia porcellus, Mus musculus, Rattus norvegicus, Bos taurus, Homo sapiens [Schegg 1984, Sugiura 2004]
- leaf; Spinacia oleracea, Pisum sativum [Buttlaire 1980, Nour 1991, Nour 1992]
- leukocyte; Homo sapiens [Buttlaire 1980]
- leukocyte (low expression); Homo sapiens [Christensen 2008]
- liver; Oryctolagus cuniculus, Mus musculus, Rattus norvegicus, Sus scrofa, Ovis aries, Gallus gallus, Pigeon, Homo sapiens [Strong 1987, Schegg 1984, Paukert 1980, Buttlaire 1980, Strong 1989, Villar 1985, Sugiura 2004, Lee 2017]
- liver (low transcript levels); Homo sapiens [Prasannan 2003]
- lung; Homo sapiens [Christensen 2008]
- lung (higher expression level); Homo sapiens [Sugiura 2004]
- lung adenocarcinoma cell; Homo sapiens [Lee 2017]
- lymphocyte; Homo sapiens [Slopien 2008]
- lymphocyte (low expression); Homo sapiens [Christensen 2008]
- lymphocyte (low expression level); Homo sapiens [Sugiura 2004]
- MHCC97-L cell; Homo sapiens [Lee 2017]
- miR-197 cell (high expression level of MTHFD1L); Homo sapiens [Lee 2017]
- miR-9 cell (high expression level of MTHFD1L); Homo sapiens [Lee 2017]
- muscle (low expression); Homo sapiens [Christensen 2008]
- oral squamous cell carcinoma cell (OSCC cell. The p53 pathway might contribute to the abnormal expression of MTHFD1L in OSCC); Homo sapiens [Zhao 2021]
- ovary; Homo sapiens [Christensen 2008]
- ovary (high expression level); Homo sapiens [Sugiura 2004]
- pancreas; Homo sapiens [Sugiura 2004]
- placenta; Homo sapiens [Prasannan 2008, Christensen 2008]
- placenta (high transcript levels); Homo sapiens [Prasannan 2003]
- PLC-PRF-5 cell; Homo sapiens [Lee 2017]
- prostate; Homo sapiens [Sugiura 2004]
- prostate adenocarcinoma cell; Homo sapiens [Lee 2017]
- renal cell carcinoma cell; Homo sapiens [Lee 2017]
- skeletal muscle (low expression level); Homo sapiens [Sugiura 2004]
- skeletal muscle (low transcript levels); Homo sapiens [Prasannan 2003]
- skin; Homo sapiens [Schegg 1984]
- small intestine (higher expression level); Homo sapiens [Sugiura 2004]
- spleen; Homo sapiens, Rattus norvegicus [Sugiura 2004, Prasannan 2008, Christensen 2008]
- stomach; Homo sapiens [Sugiura 2004]
- thymus; Homo sapiens [Sugiura 2004, Christensen 2008]
- thymus (high transcript levels); Homo sapiens [Prasannan 2003]
- urinary bladder cancer cell; Homo sapiens [Lee 2017]

Variants:
- MTHFD1L-knockdown in cells is established by shRNA. Knockdown of MTHFD1L causes cell cycle delay; Homo sapiens [Lee 2017]
- construction of a DCS disruption knockout mutant fibroblast SF6 cell line lacking the cytoplasmic isozyme but expressing active mitochondrial isozyme from a disruption mutant embryonic stem cell line; Mus musculus [Christensen 2005]
- in Escherichia coli DELTAfolD mutants, the essential function of folD can be replaced by Clostridium perfringens fhs when it is provided on a medium-copy-number plasmid or integrated as a single-copy gene in the chromosome. The fhs-supported folD deletion (DELTAfolD) strain grows well in a complex medium. The DELTAfolD strain, harboring heterologous fhs on the chromosome, shows a high NADP+ -to-NADPH ratio and hypersensitivity to trimethoprim. The presence of fhs in Escherichia coli is disadvantageous for its aerobic growth. but under hypoxia, Escherichia coli strains harboring fhs outcompete those lacking it; Clostridium perfringens [Sah 2015a]
- in Escherichia coli DELTAfolD mutants, the essential function of folD can be replaced by Clostridium perfringens gene fhs. Simultaneous presence of Clostridium perfringens 5,10-methenyltetrahydrofolate dehydrogenase and 5,10-methenyltetrahydrofolate cyclohydrolase, CpeFolD and CpeFchA, supports the growth of the DELTAfolD/pCpeFhs strain in M9 minimal medium, and rescues it for its requirements for formate and glycine; Clostridium perfringens [Aluri 2016]
- short hairpin RNA (shRNA)-induced MTHFD1L silencing, analysis of the effcets on the biological behavior of OSCC cells are assessed in vitro and in vivo, overview. Knockdown of MTHFD1L suppresses cell proliferation, colony formation, and tumorigenesis, while it induces apoptosis in oral squamous cell carcinoma (OSCC). Mechanistically, a microarray analysis shows that MTHFD1L suppresses c-MYC and activates p53 signaling by regulating the protein expression of TP53, GADD45A, FAS and JUN; Homo sapiens [Zhao 2021]
- the recombinant protein product (short isoform) of the alternatively spliced short transcript of the mitochondrial isozyme is not enzymatically active; Homo sapiens, Rattus norvegicus [Prasannan 2008]
- E98D (36% of wild-type activity); Moorella thermoacetica [Radfar 2000a]
- E98Q (93% of wild-type activity, slight increase in thermal stability in the absence of monovalent cation); Moorella thermoacetica [Radfar 2000a]
- E98S (61% of wild-type activity); Moorella thermoacetica [Radfar 2000a]
- G1958A (the mutation is not associated with depression in postmenopausal women); Homo sapiens [Slopien 2008]
- H125S (site-directed mutant enzymes H125S, H131S, and H268S do not fold properly and/or do not associate to the active tetramer and, as a consequence are susceptible to intracellular proteolytic digestion); Clostridium cylindrosporum [Kounga 1996]
- H131S (site-directed mutant enzymes H125S, H131S, and H268S do not fold properly and/or do not associate to the active tetramer and, as a consequence are susceptible to intracellular proteolytic digestion); Clostridium cylindrosporum [Kounga 1996]
- H268S (site-directed mutant enzymes H125S, H131S, and H268S do not fold properly and/or do not associate to the active tetramer and, as a consequence are susceptible to intracellular proteolytic digestion); Clostridium cylindrosporum [Kounga 1996]
- K386E (the mutation completely abrogates synthetase activity); Mus musculus [Christensen 2013]
- R653Q (amino position 653 is located within the 10-formyltetrahydrofolate synthetase domain of the MTHFD1 protein affecting the supply of 10-formyltetrahydrofolate required for purine synthesis); Homo sapiens [Parle-McDermott 2006]
- R653Q (mutant enzyme has normal substrate affinity but a 36% reduction in half-life at 42°C, the mutation reduces the metabolic activity of MTHFD1 within cells: formate incorporation into DNA in murine Mthfd1 knockout cells transfected with Arg653Gln is reduced by 26%, compared to cells transfected with wild-type protein, the mutant may increase the risk for neural tube defects, under ideal storage and standard assay conditions, the synthetase activity of MTHFD1 is unaffected by the R653Q mutation); Homo sapiens [Christensen 2009]
- R653Q (the mutation reduces metabolic activity in cells by about 26%); Mus musculus [Christensen 2013]
- R97E (no activity); Moorella thermoacetica [Leaphart 2002]
- R97S (35% of wild-type kcat); Moorella thermoacetica [Leaphart 2002]

Subunits:
- a tryptic fragment that contains 10-formyltetrahydrofolate synthetase activity is a dimer, MW 66000; Oryctolagus cuniculus [Villar 1985]
- x * 100000, SDS-PAGE; Sus scrofa, Saccharomyces cerevisiae, Ovis aries [Paukert 1980]
- x * 59983, calculation from nucleotide sequence; Moorella thermoacetica [Lovell 1990]
- x * 67727, SDS-PAGE; Spinacia oleracea [Nour 1992]
- dimer (2 * 102000, homodimer, sequence calculation); Homo sapiens [Walkup 2005]
- dimer (2 * 56000, SDS-PAGE); Pisum sativum [Cossins 1993, Kirk 1994]
- dimer (2 * 67000, SDS-PAGE); Spinacia oleracea [Nour 1991]
- dimer (by gel filtration); Homo sapiens [Christensen 2008]
- homotetramer (4 * 60000, X-ray crystallography); Moorella thermoacetica [Celeste 2012]
- tetramer (4 * 60000, SDS-PAGE); Moorella thermoacetica, Methylorubrum extorquens [Radfar 2000a, Marx 2003]
- tetramer (enzymes exist as a catalytically active tetramer in the presence of specific monovalent cations or as an inactive monomer in their absence); Clostridium cylindrosporum, Clostridium acidi-urici [Harmony 1974]
- tetramer (in the presence of specific monovalent cations, K+, Cs+, or NH4+, inactive monomers of formyltetrahydrofolate synthetase associate to a catalytically active tetramer); Clostridium cylindrosporum [Harmony 1975]

Molecular weight:
- 100000 Da (x * 100000, SDS-PAGE); Sus scrofa, Saccharomyces cerevisiae, Ovis aries [Paukert 1980]
- 102000 Da (2 * 102000, homodimer, sequence calculation); Homo sapiens [Walkup 2005]
- 107000 Da (recombinant mitochondrial C1-THF synthase without the presequence but with the V5 epitope tag, SDS-PAGE); Homo sapiens, Rattus norvegicus [Prasannan 2008]
- 110000 Da (gel filtration); Pisum sativum [Cossins 1993]
- 130000 Da (gel filtration); Spinacia oleracea [Nour 1991]
- 143000 Da (recombinant mitochondrial isozyme, gel filtration); Homo sapiens [Walkup 2005]
- 150000 Da (gel filtration); Sus scrofa [Paukert 1980]
- 201000 Da (gel filtration); Saccharomyces cerevisiae [Paukert 1980]
- 226000 Da (gel filtration); Ovis aries [Paukert 1980]
- 240000 Da (gel filtration); Methylorubrum extorquens [Marx 2003]
- 240000 Da (gel filtration, sedimentation analysis); Clostridium cylindrosporum [Buttlaire 1980]
- 35000 Da (recombinant short isoform, SDS-PAGE); Homo sapiens [Prasannan 2008]
- 56000 Da (2 * 56000, SDS-PAGE); Pisum sativum [Cossins 1993, Kirk 1994]
- 59983 Da (x * 59983, calculation from nucleotide sequence); Moorella thermoacetica [Lovell 1990]
- 60000 Da (4 * 60000, SDS-PAGE); Moorella thermoacetica, Methylorubrum extorquens [Radfar 2000a, Marx 2003]
- 60000 Da (4 * 60000, X-ray crystallography); Moorella thermoacetica [Celeste 2012]
- 67000 Da (2 * 67000, SDS-PAGE); Spinacia oleracea [Nour 1991]
- 67727 Da (x * 67727, SDS-PAGE); Spinacia oleracea [Nour 1992]

pH optimum:
- 7-9; Clostridium cylindrosporum [Buttlaire 1980]
- 7.5; Pisum sativum [Cossins 1993, Kirk 1994]
- 8.2 (assay at); Clostridium perfringens [Aluri 2016]

Temperature optimum:
- 27 °C (assay at); Leishmania major [Murta 2009]
- 30 °C; Pisum sativum [Kirk 1994]
- 30 °C (assay at); Homo sapiens [Walkup 2005]
- 42 °C; Clostridium cylindrosporum [Buttlaire 1980]
- 55-60 °C; Moorella thermoacetica [Radfar 2000a]
- 70 °C; Moorella thermoacetica [Lovell 1988]

pH stability:
- 6.5-9 (unstable below pH 6.5 and above pH 9.0); Clostridium cylindrosporum [Buttlaire 1980]

Thermal stability:
- NH4+ and K+, but not Na+ increase the thermostability; Moorella thermoacetica [Shoaf 1974]
- the binding of tetrahydropteroylpolyglutamate, MgATP2-, and NH4+ increases the denaturation temperature by 12°C and abolishes the cold lability of the enzyme; Oryctolagus cuniculus [Strong 1987]
- thermolability is reduced by magnesium adenosine triphosphate and eliminated by the substrate analog folate pentaglutamate, suggesting that folate status may modulate impact of the variant R653Q; Homo sapiens [Christensen 2009]
- 23 °C (the large domain of the multifuncional enzyme, that contains the active site for the 10-formyltetrahydrofolate synthetase is more stable at 23°C than at 0°C); Oryctolagus cuniculus [Villar 1985]
- 47 °C (transition at 47°C is due to the denaturation of a domain which binds MgATP2- and contains the synthetase active site); Oryctolagus cuniculus [Villar 1985]
- 69 °C (in the absence of monovalent cation); Moorella thermoacetica [Radfar 2000a]
- 70 °C (10 min stable); Moorella thermoacetica [Lovell 1988]
- 70 °C (rapid inactivation in absence of NH4Cl. In presence of 50 mM NH4Cl, about 50% loss of activity after 15 min and no more loss of activity thereafter); Moorella thermoacetica [Shoaf 1974]
- 75 °C (rapid denaturation); Moorella thermoacetica [Lovell 1988]
- 79 °C (in the presence of 200 mM K+); Moorella thermoacetica [Radfar 2000a]

Stability:
- addition of monovalent cations to the dissociated enzyme causes the inactive monomers to reassociate to the active tetramer. The order of cation effectiveness is NH4+ > Tl+ > Rb+ ~ K+ > Cs+ > Na+ ~ Li+. The rate and extent of reactivation is influenced by the counter ion: sulfate and phosphate stimulate reassociation, thiocyanate, trichloroacetate, and perchlorate completly inhibit reassociation. The extent of reactivation is dependent upon protein concentration. The optimum protein concentration depends on the pH at which reactivation is performed; Clostridium cylindrosporum [Harmony 1974]
- enzyme is unstable in phosphate buffers in the absence of high concentrations of salt; Spinacia oleracea [Nour 1991]
- K+ or NH4+ increase stability of the large domain of the multifuncional enzyme, that contains the active site for the 10-formyltetrahydrofolate synthetase; Oryctolagus cuniculus [Villar 1985]
- photooxidation in presence of methylene blue results in a pseudo-first order loss of enzymatic activity and destruction of histidine residues; Clostridium acidi-urici [Mackenzie 1972]
- purified enzyme as crystalline suspension, 15% loss of activity after 1 month; Clostridium cylindrosporum [Buttlaire 1980]
- tetramer is stabilized by 0.1 M sulfate in absence of an active monovalent cation; Clostridium cylindrosporum [Buttlaire 1980]
- the binding of tetrahydropteroylpolyglutamate, MgATP2-, and NH4+ alters the susceptibility to digestion by chymotrypsin; Oryctolagus cuniculus [Strong 1987]
- unstable in absence of monovalent cations; Clostridium cylindrosporum [Buttlaire 1980]
- unstable in presence of urea and guanidinium chloride; Clostridium cylindrosporum [Buttlaire 1980]

Storage:
- 4°C, in presence of PMSF, minimal loss of activity after several months; Pisum sativum [Kirk 1994]

Crystal structure:
- crystals of FTHFS complexed with NH4+, K+ or Cs+ are grown by vapor diffusion from 46% saturated ammonium sulfate, 1 mM dithiothreitol and 1% polyehtylene glycol 1000 in 50 mM potassium maleate buffer, pH 7.6, crystals diffract to 3.0-3.2 A resolution; Moorella thermoacetica [Radfar 2000a]
- native protein, folate complex, ADP-formylphosphate complex, and ZD9331-formylphosphate complex, hanging drop vapor diffusion method. High salt conditions contain 38-46% (w/v) saturated ammonium sulfate, 1 mM , and dithiohtreitol, 1-3.5% (w/v) PEG 1000 or PEG 1450, in 50-75 mM KMB (pH 7.0-8.0). Low salt conditions contain 18-22% (w/v) PEG 6-8K, 0.2 M ammonium sulfate, 1 mM dithiothreitol, in 75 mM KMB pH 7.0-8.5; Moorella thermoacetica [Celeste 2012]
- Se-Met FTHFS is crystallized by hanging-drop vapor-diffusion, crystals diffract to 2.5 A; Moorella thermoacetica [Radfar 2000b]

Cloning:
- deletion of the MIS1 gene has little effect; Saccharomyces cerevisiae [Christensen 2008]
- DNA sequence determination and analysis; Mus musculus [Christensen 2005]
- expressed in CHO cells and Escherichia coli; Homo sapiens, Rattus norvegicus [Prasannan 2008]
- expressed in Escherichia coli; Homo sapiens [Christensen 2008]
- expressed in Escherichia coli strain Y1; Moorella thermoacetica [Celeste 2012]
- expression in CHO cells and Saccharomyces cerevisiae; Homo sapiens [Prasannan 2003]
- expression in Escherichia coli; Moorella thermoacetica, Clostridium cylindrosporum [Lovell 1988, Rankin 1993, Radfar 2000a, Radfar 2000b]
- expression in Escherichia coli BL21; Clostridium perfringens [Aluri 2016]
- expression in Escherichia coli, localization of the interdomain region of the trifunctional enzyme by site-directed mutagenesis; Homo sapiens [Hum 1991]
- expression of the mitochondrial isozyme as maltose-binding protein fusion protein in Escherichia coli, overexpression in yeast; Homo sapiens [Walkup 2005]
- gene DKFZp586G1517, DNA and amino acid sequence determination and analysis, overexpression of mitochondrial enzyme in HEK-293 cells, unlabeled or FLAG-tagged, stimulates cell growth; Homo sapiens [Sugiura 2004]
- gene fhs, recombinant expression of His6-tagged enzyme in Escherichia coli strain BL21(DE3)pLysS Rosetta; Clostridium perfringens [Aluri 2016]
- gene FTHFS, DNA and amino acid sequence determination and analysis, phylogenetic analysis, genetic clusters, overview. Cloning and expression in Escherichia coli; Eubacterium sp., Clostridium sp., Clostridium magnum, Acetitomaculum ruminis, Blautia sp. Ser5, Acetobacterium woodii, Oxobacter pfennigii, Sporomusa ovata, Blautia sp. Ser8 [Henderson 2010]
- gene fths, DNA and amino acid sequence determination and analysis, quantitative expression analysis by real-time PCR, phylogenetic analysis, cloning and expression in Escherichia coli strain JM109; Sinorhizobium meliloti, Sphingomonas paucimobilis, Rhizobium leguminosarum, Clostridium perfringens, Mesorhizobium loti, Treponema denticola, Mesorhizobium sp., Sinorhizobium medicae, Moorella thermoacetica, Sporomusa termitida, Sporomusa ovata, Caldanaerobacter subterraneus subsp. tengcongensis, Gottschalkia acidurici, Desulfovibrio piger, Rhodobacterales, Blautia producta, Thermoplasma acidophilum, Eubacterium limosum, Acetobacterium woodii, Treponema primitia, Thermoanaerobacter kivui, Acetobacterium carbinolicum, Acetobacterium psammolithicum, Clostridium formicaceticum, Clostridium aceticum [Xu 2009]
- overexpression of FTL using the multicopy episomal vector pXNG4-FTL; Leishmania major [Murta 2009]
- the wild type and R653Q mutant pBKeDCS constructs are transformed into Escherichia coli BL21 DE3 to express the full-length protein; Homo sapiens [Christensen 2009]

References:
[Lovell 1988] Lovell, C.R.; Przybyla, A.; Ljungdahl, L.G. Cloning and expression in Escherichia coli of the Clostridium thermoaceticum gene encoding thermostable formyltetrahydrofolate synthetase (1988), Arch. Microbiol., 149, 280-285.
[Strong 1987] Strong, W.; Joshi, G.; Lura, R.; Muthukumaraswamy, N.; Schirch, V. 10-Formyltetrahydrofolate synthetase. Evidence for a conformational change in the enzyme upon binding of tetrahydropteroylpolyglutamates (1987), J. Biol. Chem., 262, 12519-12525.
[Schegg 1984] Schegg, K.M.; Welch jr., W. The effect of nordihydroguaiaretic acid and related lignans on formyltetrahydrofolate synthetase and carboxylesterase (1984), Biochim. Biophys. Acta, 788, 167-180.
[Paukert 1980] Paukert, J.L.; Rabinowitz, J.C. Formyl-methenyl-methylenetetrahydrofolate synthetase (combined): a multifunctional protein in eukaryotic folate metabolism (1980), Methods Enzymol., 66, 616-626.
[Buttlaire 1980] Buttlaire, D.H. Purification and properties of formyltetrahydrofolate synthetase (1980), Methods Enzymol., 66, 585-599.
[Harmony 1975] Harmony, J.A.K.; Himes, R.H.; Schowen, R.L. The monovalent cation-induced association of formyltetrahydrofolate synthetase subunits: a solvent isotope effect (1975), Biochemistry, 14, 5379-5386.
[Shoaf 1974] Shoaf, W.T.; Neece, S.H.; Ljungdahl, L.G. Effects of temperature and ammonium ions on formyltetrahydrofolate synthetase from Clostridium thermoaceticum (1974), Biochim. Biophys. Acta, 334, 448-458.
[Harmony 1974] Harmony, J.A.K.; Shaffer, P.J.; Himes, R.H. Cation- and anion-dependent reassociation of formyltetrahydrofolate synthetase subunits (1974), J. Biol. Chem., 249, 394-401.
[Mackenzie 1972] Mackenzie, R.E.; d¦Ari Straus, L.; Rabinowitz, J.C. Photooxidation of formyltetrahydrofolate synthetase in the presence of methylene blue (1972), Arch. Biochem. Biophys., 150, 421-427.
[Cossins 1993] Cossins, E.A.; Kirk, C.D.; Imeson, H.C.; Zheng, L.l. Enzymes for synthesis of 10-formyltetrahydrofolate in plants. Characterization of a monofunctional 10-formyltetrahydrofolate synthetase and copurification of 5,10-methylenetetrahydrofolate dehydrogenase and 5,10-methenyltetrahydrofolate cyclohydrolase activities (1993), Adv. Exp. Med. Biol., 338, 707-710.
[Nour 1991] Nour, J.M.; Rabinowitz, J.C. Isolation, characterization, and structural organization of 10-formyltetrahydrofolate synthetase from spinach leaves (1991), J. Biol. Chem., 266, 18363-18369.
[Nour 1992] Nour, J.M.; Rabinowitz, J.C. Isolation and sequencing of the cDNA coding for spinach 10-formyltetrahydrofolate synthetase (1992), J. Biol. Chem., 267, 16292-16296.
[Hum 1991] Hum, D.W.; MacKenzie, R.E. Expression of active domains of a human folate-dependent trifunctional enzyme in Escherichia coli (1991), Protein Eng., 4, 493-500.
[Rankin 1993] Rankin, C.A.; Haslam, G.C.; Himes, R.H. Sequence and expression of the gene for N10-formyltetrahydrofolate synthetase from Clostridium cylindrosporum (1993), Protein Sci., 2, 197-205.
[Kounga 1996] Kounga, K.; Song, S.; Haslam, G.C.; Himes, R.H. Site-directed mutagenesis of putative catalytic and nucleotide binding sites in N10-formyltetrahydrofolate synthetase (1996), Biochim. Biophys. Acta, 1296, 112-130.
[Lovell 1990] Lovell, C.R.; Przybyla, A.; Ljungdahl, L.G. Primary structure of the thermostable formyltetrahydrofolate synthetase from Clostridium thermoaceticum (1990), Biochemistry, 29, 5687-5694.
[Kirk 1994] Kirk, C.D.; Imeson, H.C.; Zheng, L.L.; Cossins, E.A. The affinity of pea cotyledon 10-formyltetrahydrofolate synthetase for polyglutamate substrates (1994), Phytochemistry, 35, 291-296.
[Strong 1989] Strong, W.B.; Schirch, V. In vitro conversion of formate to serine: effect of tetrahydropteroylpolyglutamates and serine hydroxymethyltransferase on the rate of 10-formyltetrahydrofolate synthetase (1989), Biochemistry, 28, 9430-9439.
[Villar 1985] Villar, E.; Schuster, B.; Peterson, D.; Schirch, V. C1-Tetrahydrofolate synthase from rabbit liver. Structural and kinetic properties of the enzyme and its two domains (1985), J. Biol. Chem., 260, 2245-2252.
[Leaphart 2002] Leaphart, A.B.; Trent Spencer, H.; Lovell, C.R. Site-directed mutagenesis of a potential catalytic and formyl phosphate binding site and substrate inhibition of N10-formyltetrahydrofolate synthetase (2002), Arch. Biochem. Biophys., 408, 137-143.
[Radfar 2000a] Radfar, R.; Leaphart, A.; Brewer, J.M.; Minor, W.; Odom, J.D.; Dunlap, R.B.; Lovell, C.R.; Lebioda, L. Cation binding and thermostability of FTHFS monovalent cation binding sites and thermostability of N10-formyltetrahydrofolate synthetase from Moorella thermoacetica (2000), Biochemistry, 39, 14481-14486.
[Radfar 2000b] Radfar, R.; Shin, R.; Sheldrick, G.M.; Minor, W.; Lovell, C.R.; Odom, J.D.; Dunlap, R.B.; Lebioda, L. The crystal structure of N(10)-formyltetrahydrofolate synthetase from Moorella thermoacetica (2000), Biochemistry, 39, 3920-3926.
[Martinasevic 1999] Martinasevic, M.K.; Rios, G.R.; Miller, M.W.; Tephly, T.R. Folate and folate-dependent enzymes associated with rat CNS development (1999), Dev. Neurosci., 21, 29-35.
[Howard 2003] Howard, K.M.; Muga, S.J.; Zhang, L.; Thigpen, A.E.; Appling, D.R. Characterization of the rat cytoplasmic C1-tetrahydrofolate synthase gene and analysis of its expression in liver regeneration and fetal development (2003), Gene, 319, 85-97.
[Marx 2003] Marx, C.J.; Laukel, M.; Vorholt, J.A.; Lidstrom, M.E. Purification of the formate-tetrahydrofolate ligase from Methylobacterium extorquens AM1 and demonstration of its requirement for methylotrophic growth (2003), J. Bacteriol., 185, 7169-7175.
[Prasannan 2003] Prasannan, P.; Pike, S.; Peng, K.; Shane, B.; Appling, D.R. Human mitochondrial C1-tetrahydrofolate synthase: gene structure, tissue distribution of the mRNA, and immunolocalization in Chinese hamster ovary calls (2003), J. Biol. Chem., 278, 43178-43187.
[Walkup 2005] Walkup, A.S.; Appling, D.R. Enzymatic characterization of human mitochondrial C1-tetrahydrofolate synthase (2005), Arch. Biochem. Biophys., 442, 196-205.
[Sugiura 2004] Sugiura, T.; Nagano, Y.; Inoue, T.; Hirotani, K. A novel mitochondrial C1-tetrahydrofolate synthetase is upregulated in human colon adenocarcinoma (2004), Biochem. Biophys. Res. Commun., 315, 204-211.
[Christensen 2005] Christensen, K.E.; Patel, H.; Kuzmanov, U.; Mejia, N.R.; MacKenzie, R.E. Disruption of the mthfd1 gene reveals a monofunctional 10-formyltetrahydrofolate synthetase in mammalian mitochondria (2005), J. Biol. Chem., 280, 7597-7602.
[Pester 2006] Pester, M.; Brune, A. Expression profiles of fhs (FTHFS) genes support the hypothesis that spirochaetes dominate reductive acetogenesis in the hindgut of lower termites (2006), Environ. Microbiol., 8, 1261-1270.
[Parle-McDermott 2006] Parle-McDermott, A.; Kirke, P.N.; Mills, J.L.; Molloy, A.M.; Cox, C.; OLeary, V.B.; Pangilinan, F.; Conley, M.; Cleary, L.; Brody, L.C.; Scott, J.M. Confirmation of the R653Q polymorphism of the trifunctional C1-synthase enzyme as a maternal risk for neural tube defects in the Irish population (2006), Eur. J. Hum. Genet., 14, 768-772.
[Prasannan 2008] Prasannan, P.; Appling, D.R. Human mitochondrial C(1)-tetrahydrofolate synthase: Submitochondrial localization of the full-length enzyme and characterization of a short isoform (2008), Arch. Biochem. Biophys., 481, 86-93.
[Slopien 2008] Slopien, R.; Jasniewicz, K.; Meczekalski, B.; Warenik-Szymankiewicz, A.; Lianeri, M.; Jagodzinski, P.P. Polymorphic variants of genes encoding MTHFR, MTR, and MTHFD1 and the risk of depression in postmenopausal women in Poland (2008), Maturitas, 61, 252-255.
[Christensen 2009] Christensen, K.E.; Rohlicek, C.V.; Andelfinger, G.U.; Michaud, J.; Bigras, J.L.; Richter, A.; Mackenzie, R.E.; Rozen, R. The MTHFD1 p.Arg653Gln variant alters enzyme function and increases risk for congenital heart defects (2009), Hum. Mutat., 30, 212-220.
[Murta 2009] Murta, S.M.; Vickers, T.J.; Scott, D.A.; Beverley, S.M. Methylene tetrahydrofolate dehydrogenase/cyclohydrolase and the synthesis of 10-CHO-THF are essential in Leishmania major (2009), Mol. Microbiol., 71, 1386-1401.
[Christensen 2008] Christensen, K.E.; Mackenzie, R.E. Mitochondrial methylenetetrahydrofolate dehydrogenase, methenyltetrahydrofolate cyclohydrolase, and formyltetrahydrofolate synthetases (2008), Vitam. Horm., 79, 393-410.
[Xu 2009] Xu, K.; Liu, H.; Du, G.; Chen, J. Real-time PCR assays targeting formyltetrahydrofolate synthetase gene to enumerate acetogens in natural and engineered environments (2009), Anaerobe, 15, 204-213.
[Henderson 2010] Henderson, G.; Naylor, G.E.; Leahy, S.C.; Janssen, P.H. Presence of novel, potentially homoacetogenic bacteria in the rumen as determined by analysis of formyltetrahydrofolate synthetase sequences from ruminants (2010), Appl. Environ. Microbiol., 76, 2058-2066.
[Pike 2010] Pike, S.T.; Rajendra, R.; Artzt, K.; Appling, D.R. Mitochondrial C1-tetrahydrofolate synthase (MTHFD1L) supports the flow of mitochondrial one-carbon units into the methyl cycle in embryos (2010), J. Biol. Chem., 285, 4612-4620.
[Christensen 2013] Christensen, K.E.; Deng, L.; Leung, K.Y.; Arning, E.; Bottiglieri, T.; Malysheva, O.V.; Caudill, M.A.; Krupenko, N.I.; Greene, N.D.; Jerome-Majewska, L.; MacKenzie, R.E.; Rozen, R. A novel mouse model for genetic variation in 10-formyltetrahydrofolate synthetase exhibits disturbed purine synthesis with impacts on pregnancy and embryonic development (2013), Hum. Mol. Genet., 22, 3705-3719.
[Celeste 2012] Celeste, L.R.; Chai, G.; Bielak, M.; Minor, W.; Lovelace, L.L.; Lebioda, L. Mechanism of N10-formyltetrahydrofolate synthetase derived from complexes with intermediates and inhibitors (2012), Protein Sci., 21, 219-228.
[Sah 2015a] Sah, S.; Aluri, S.; Rex, K.; Varshney, U. One-carbon metabolic pathway rewiring in Escherichia coli reveals an evolutionary advantage of 10-formyltetrahydrofolate synthetase (Fhs) in survival under hypoxia (2015), J. Bacteriol., 197, 717-726 .
[Aluri 2016] Aluri, S.; Sah, S.; Miryala, S.; Varshney, U. Physiological role of FolD (methylenetetrahydrofolate dehydrogenase), FchA (methenyltetrahydrofolate cyclohydrolase) and Fhs (formyltetrahydrofolate synthetase) from Clostridium perfringens in a heterologous model of Escherichia coli (2016), Microbiology, 162, 145-155 .
[Lee 2017] Lee, D.; Xu, I.M.; Chiu, D.K.; Lai, R.K.; Tse, A.P.; Lan Li, L.; Law, C.T.; Tsang, F.H.; Wei, L.L.; Chan, C.Y.; Wong, C.M.; Ng, I.O.; Wong, C.C. Folate cycle enzyme MTHFD1L confers metabolic advantages in hepatocellular carcinoma (2017), J. Clin. Invest., 127, 1856-1872 .
[Zhao 2021] Zhao, L.; Cheng, Z.; Lu, Z.; Jin, J. NAD-dependent methylenetetrahydrofolate dehydrogenase inhibits oral squamous cell carcinoma cell proliferation and promotes apoptosis (2021), Transl. Cancer Res., 10, 1457-1469 .